Organism: Saccharomyces cerevisiae S288C
EC: 2.2.1.2
General function: Involved in catalytic activity
Specific function: Transaldolase is important for the balance of metabolites in the pentose-phosphate pathway

Pathways:
xylitol degradation (PW002433); Pentose phosphate pathway (ec00030)

Metabolites:
Fructose 6-phosphate; D-Glyceraldehyde 3-phosphate; D-Sedoheptulose 7-phosphate; D-Erythrose 4-phosphate; Sedoheptulose 7-phosphate; β-D-fructofuranose 6-phosphate

Gene Ontology:
Component: cell part; intracellular part; cytoplasm
Function: transferase activity, transferring aldehyde or ketonic groups; transaldolase activity; catalytic activity; transferase activity
Process: metabolic process; primary metabolic process; carbohydrate metabolic process; small molecule metabolic process; alcohol metabolic process; monosaccharide metabolic process; hexose metabolic process; glucose metabolic process; glucose catabolic process; pentose-phosphate shunt

References:
PMID 9169869, PMID 17322287, PMID 9290212, PMID 14562106, PMID 18407956, PMID 18831051

Protein: Transaldolase NQM1 (NQM1, YGR043C, UniProt P53228); also called Non-quiescent mutant protein 1